A lipid-related gene of Arabidopsis thaliana (LIPID MAPS Proteome Database).

EC Number: 3.1.1.-
Function: Possesses non-specific lipolytic acyl hydrolase (LAH) activity. Hydrolyzes phospholipids as well as galactolipids. May play a role in disease resistance (By similarity). {ECO:0000250}.
Similarity: Belongs to the patatin family. {ECO:0000305}.
Similarity: Contains 1 patatin domain. {ECO:0000305}.
Tissue Specificity: Highly expressed in siliques and at lower levels in roots and flowers. {ECO:0000269 PubMed:21447788}.
GO function: hydrolase activity (IEA)
GO process: defense response (IEA); lipid catabolic process (IEA)
Domains: Acyl transferase/acyl hydrolase/lysophospholipase; Patatin/Phospholipase A2-related

This is PLP6, PATATIN-like protein 6 (Arabidopsis thaliana).